RHEA:42612: a plastoquinone + NADPH + (n+1) H(+)(in) = a plastoquinol + NADP(+) + n H(+)(out) (part 5 of 5)

Left side:
- a plastoquinone: POLYMER:9562; formula C8H8O2(C5H8)n, charge (0)(0)n; polymer of CHEBI:17757
- NADPH [NADPH(4−)]: CHEBI:57783; formula C21H26N7O17P3, charge -4; SMILES NC(=O)C1=CN([C@@H]2O[C@H](COP(=O)([O-])OP(=O)([O-])OC[C@H]3O[C@@H](n4cnc5c(N)ncnc54)[C@H](OP(=O)([O-])[O-])[C@@H]3O)[C@@H](O)[C@H]2O)C=CC1
- n+1 x H(+) [hydron] (inside): CHEBI:15378; formula H, charge 1; SMILES [H+]
Right side:
- a plastoquinol: POLYMER:9561; formula C8H10O2(C5H8)n, charge (0)(0)n; polymer of CHEBI:62192
- NADP(+) [NADP(3−)]: CHEBI:58349; formula C21H25N7O17P3, charge -3; SMILES NC(=O)c1ccc[n+]([C@@H]2O[C@H](COP(=O)([O-])OP(=O)([O-])OC[C@H]3O[C@@H](n4cnc5c(N)ncnc54)[C@H](OP(=O)([O-])[O-])[C@@H]3O)[C@@H](O)[C@H]2O)c1
- n x H(+) [hydron] (outside): CHEBI:15378; formula H, charge 1; SMILES [H+]
Status: approved, transport across a membrane, chemically balanced.

- Saccharum officinarum (Sugarcane): ndhB1, NAD(P)H-quinone oxidoreductase subunit 2 A, chloroplastic (P0CD42; by sequence model); ndhB2, NAD(P)H-quinone oxidoreductase subunit 2 B, chloroplastic (P0CD43; by sequence model); ndhH, NAD(P)H-quinone oxidoreductase subunit H, chloroplastic (Q6ENP1; by sequence model); ndhA, NAD(P)H-quinone oxidoreductase subunit 1, chloroplastic (Q6ENP2; by sequence model); ndhI, NAD(P)H-quinone oxidoreductase subunit I, chloroplastic (Q6ENP3; by sequence model); ndhG, NAD(P)H-quinone oxidoreductase subunit 6, chloroplastic (Q6ENP4); ndhE, NAD(P)H-quinone oxidoreductase subunit 4L, chloroplastic (Q6ENP5; by sequence model); ndhD, NAD(P)H-quinone oxidoreductase chain 4, chloroplastic (Q6ENP7; by sequence model); ndhF, NAD(P)H-quinone oxidoreductase subunit 5, chloroplastic (Q6ENQ0); ndhC, NAD(P)H-quinone oxidoreductase subunit 3, chloroplastic (Q6ENV8; by sequence model); ndhK, NAD(P)H-quinone oxidoreductase subunit K, chloroplastic (Q6ENV9; by sequence model); ndhJ, NAD(P)H-quinone oxidoreductase subunit J, chloroplastic (Q6ENW0; by sequence model)
- Secale cereale (Rye): ndhH, NAD(P)H-quinone oxidoreductase subunit H, chloroplastic (P27758)
- Sesamum indicum (Oriental sesame) (Sesamum orientale): ndhF, NAD(P)H-quinone oxidoreductase subunit 5, chloroplastic (Q33113)
- Sigesbeckia blakei: ndhI, NAD(P)H-quinone oxidoreductase subunit I, chloroplastic (Q8HVL4; by sequence model)
- Silene latifolia (White campion) (Bladder campion): ndhB, NAD(P)H-quinone oxidoreductase subunit 2, chloroplastic (Q589A5; by sequence model)
- Silphium perfoliatum (Cup plant): ndhI, NAD(P)H-quinone oxidoreductase subunit I, chloroplastic (Q8HVL3; by sequence model)
- Sisyrinchium montanum (Strict blue-eyed grass): ndhB, NAD(P)H-quinone oxidoreductase subunit 2, chloroplastic (Q67ID9; by sequence model)
- Smallanthus microcephalus (Hairy leafcup) (Polymnia microcephala): ndhI, NAD(P)H-quinone oxidoreductase subunit I, chloroplastic (Q8HVL2; by sequence model)
- Solanum bulbocastanum (Ornamental nightshade): ndhB1, NAD(P)H-quinone oxidoreductase subunit 2 A, chloroplastic (P0CD44; by sequence model); ndhB2, NAD(P)H-quinone oxidoreductase subunit 2 B, chloroplastic (P0CD45; by sequence model); ndhH, NAD(P)H-quinone oxidoreductase subunit H, chloroplastic (Q2MID1; by sequence model); ndhA, NAD(P)H-quinone oxidoreductase subunit 1, chloroplastic (Q2MID2; by sequence model); ndhI, NAD(P)H-quinone oxidoreductase subunit I, chloroplastic (Q2MID3; by sequence model); ndhG, NAD(P)H-quinone oxidoreductase subunit 6, chloroplastic (Q2MID4); ndhE, NAD(P)H-quinone oxidoreductase subunit 4L, chloroplastic (Q2MID5; by sequence model); ndhF, NAD(P)H-quinone oxidoreductase subunit 5, chloroplastic (Q2MIE0); ndhC, NAD(P)H-quinone oxidoreductase subunit 3, chloroplastic (Q2MII2; by sequence model); ndhK, NAD(P)H-quinone oxidoreductase subunit K, chloroplastic (Q2MII3; by sequence model); ndhJ, NAD(P)H-quinone oxidoreductase subunit J, chloroplastic (Q2MII4; by sequence model)
- Solanum lycopersicum (Tomato) (Lycopersicon esculentum): ndhB1, NAD(P)H-quinone oxidoreductase subunit 2 A, chloroplastic (P0CD46; by sequence model); ndhB2, NAD(P)H-quinone oxidoreductase subunit 2 B, chloroplastic (P0CD47; by sequence model); ndhD, NAD(P)H-quinone oxidoreductase chain 4, chloroplastic (Q2A7B8; by sequence model); ndhH, NAD(P)H-quinone oxidoreductase subunit H, chloroplastic (Q2MI44; by sequence model); ndhA, NAD(P)H-quinone oxidoreductase subunit 1, chloroplastic (Q2MI45; by sequence model); ndhI, NAD(P)H-quinone oxidoreductase subunit I, chloroplastic (Q2MI46; by sequence model); ndhG, NAD(P)H-quinone oxidoreductase subunit 6, chloroplastic (Q2MI47); ndhE, NAD(P)H-quinone oxidoreductase subunit 4L, chloroplastic (Q2MI48; by sequence model); ndhC, NAD(P)H-quinone oxidoreductase subunit 3, chloroplastic (Q2MI95; by sequence model); ndhK, NAD(P)H-quinone oxidoreductase subunit K, chloroplastic (Q2MI96; by sequence model); ndhJ, NAD(P)H-quinone oxidoreductase subunit J, chloroplastic (Q2MI97; by sequence model); ndhF, NAD(P)H-quinone oxidoreductase subunit 5, chloroplastic (Q32516)
- Solanum tuberosum (Potato): ndhB1, NAD(P)H-quinone oxidoreductase subunit 2 A, chloroplastic (P0CD48; by sequence model); ndhB2, NAD(P)H-quinone oxidoreductase subunit 2 B, chloroplastic (P0CD49; by sequence model); ndhG, NAD(P)H-quinone oxidoreductase subunit 6, chloroplastic (Q27RZ6); ndhC, NAD(P)H-quinone oxidoreductase subunit 3, chloroplastic (Q27S45; by sequence model); ndhH, NAD(P)H-quinone oxidoreductase subunit H, chloroplastic (Q2VEC5; by sequence model); ndhA, NAD(P)H-quinone oxidoreductase subunit 1, chloroplastic (Q2VEC6; by sequence model); ndhI, NAD(P)H-quinone oxidoreductase subunit I, chloroplastic (Q2VEC7; by sequence model); ndhE, NAD(P)H-quinone oxidoreductase subunit 4L, chloroplastic (Q2VEC8; by sequence model); ndhD, NAD(P)H-quinone oxidoreductase chain 4, chloroplastic (Q2VED0; by sequence model); ndhF, NAD(P)H-quinone oxidoreductase subunit 5, chloroplastic (Q2VED3); ndhK, NAD(P)H-quinone oxidoreductase subunit K, chloroplastic (Q2VEH3; by sequence model); ndhJ, NAD(P)H-quinone oxidoreductase subunit J, chloroplastic (Q2VEH4; by sequence model)
- Sorghum bicolor (Sorghum) (Sorghum vulgare): ndhJ, NAD(P)H-quinone oxidoreductase subunit J, chloroplastic (A1E9S7; by sequence model); ndhK, NAD(P)H-quinone oxidoreductase subunit K, chloroplastic (A1E9S8; by sequence model); ndhC, NAD(P)H-quinone oxidoreductase subunit 3, chloroplastic (A1E9S9; by sequence model); ndhD, NAD(P)H-quinone oxidoreductase chain 4, chloroplastic (A1E9X4; by sequence model); ndhE, NAD(P)H-quinone oxidoreductase subunit 4L, chloroplastic (A1E9X6; by sequence model); ndhG, NAD(P)H-quinone oxidoreductase subunit 6, chloroplastic (A1E9X7); ndhI, NAD(P)H-quinone oxidoreductase subunit I, chloroplastic (A1E9X8; by sequence model); ndhA, NAD(P)H-quinone oxidoreductase subunit 1, chloroplastic (A1E9X9; by sequence model); ndhH, NAD(P)H-quinone oxidoreductase subunit H, chloroplastic (A1E9Y0; by sequence model); ndhB1, NAD(P)H-quinone oxidoreductase subunit 2 A, chloroplastic (P0CD50; by sequence model); ndhB2, NAD(P)H-quinone oxidoreductase subunit 2 B, chloroplastic (P0CD51; by sequence model); ndhF, NAD(P)H-quinone oxidoreductase subunit 5, chloroplastic (Q33066)
- Sphagneticola trilobata (Singapore daisy) (Wedelia trilobata): ndhI, NAD(P)H-quinone oxidoreductase subunit I, chloroplastic (Q8HVK2; by sequence model)
- Spilanthes urens (Pigeoncoop): ndhI, NAD(P)H-quinone oxidoreductase subunit I, chloroplastic (Q8HVL0; by sequence model)
- Spinacia oleracea (Spinach): ndhB1, NAD(P)H-quinone oxidoreductase subunit 2 A, chloroplastic (P0CD52; by sequence model); ndhB2, NAD(P)H-quinone oxidoreductase subunit 2 B, chloroplastic (P0CD53; by sequence model); ndhH, NAD(P)H-quinone oxidoreductase subunit H, chloroplastic (Q9M3I5; by sequence model); ndhA, NAD(P)H-quinone oxidoreductase subunit 1, chloroplastic (Q9M3I6; by sequence model); ndhI, NAD(P)H-quinone oxidoreductase subunit I, chloroplastic (Q9M3I7; by sequence model); ndhG, NAD(P)H-quinone oxidoreductase subunit 6, chloroplastic (Q9M3I8); ndhE, NAD(P)H-quinone oxidoreductase subunit 4L, chloroplastic (Q9M3I9; by sequence model); ndhD, NAD(P)H-quinone oxidoreductase chain 4, chloroplastic (Q9M3J0); ndhF, NAD(P)H-quinone oxidoreductase subunit 5, chloroplastic (Q9M3J4); ndhC, NAD(P)H-quinone oxidoreductase subunit 3, chloroplastic (Q9M3L9; by sequence model); ndhK, NAD(P)H-quinone oxidoreductase subunit K, chloroplastic (Q9M3M0; by sequence model); ndhJ, NAD(P)H-quinone oxidoreductase subunit J, chloroplastic (Q9M3M1; by sequence model)
- Squamopappus skutchii (Podachaenium skutchii): ndhI, NAD(P)H-quinone oxidoreductase subunit I, chloroplastic (Q8HVK9; by sequence model)
- Staurastrum punctulatum (Green alga) (Cosmoastrum punctulatum): ndhB, NAD(P)H-quinone oxidoreductase subunit 2, chloroplastic (Q32RW1; by sequence model); ndhC, NAD(P)H-quinone oxidoreductase subunit 3, chloroplastic (Q32RZ0; by sequence model); ndhK, NAD(P)H-quinone oxidoreductase subunit K, chloroplastic (Q32RZ1; by sequence model); ndhJ, NAD(P)H-quinone oxidoreductase subunit J, chloroplastic (Q32RZ2; by sequence model); ndhH, NAD(P)H-quinone oxidoreductase subunit H, chloroplastic (Q32S01; by sequence model); ndhA, NAD(P)H-quinone oxidoreductase subunit 1, chloroplastic (Q32S02; by sequence model); ndhI, NAD(P)H-quinone oxidoreductase subunit I, chloroplastic (Q32S03; by sequence model); ndhG, NAD(P)H-quinone oxidoreductase subunit 6, chloroplastic (Q32S04); ndhE, NAD(P)H-quinone oxidoreductase subunit 4L, chloroplastic (Q32S05; by sequence model); ndhF, NAD(P)H-quinone oxidoreductase subunit 5, chloroplastic (Q32S06); ndhD, NAD(P)H-quinone oxidoreductase chain 4, chloroplastic (Q32S08; by sequence model)
- Steiractinia sodiroi: ndhI, NAD(P)H-quinone oxidoreductase subunit I, chloroplastic (Q8HVK8; by sequence model)
- Stevia rebaudiana (Stevia) (Eupatorium rebaudianum): ndhI, NAD(P)H-quinone oxidoreductase subunit I, chloroplastic (Q8HVK7; by sequence model)
- Symphyotrichum cordifolium (Heart-leaved aster) (Aster cordifolius): ndhF, NAD(P)H-quinone oxidoreductase subunit 5, chloroplastic (P51097)
- Synechococcus elongatus (strain ATCC 33912 / PCC 7942 / FACHB-805) (Anacystis nidulans R2): ndhB, NAD(P)H-quinone oxidoreductase subunit 2 (P29801; by sequence model); ndhN, NAD(P)H-quinone oxidoreductase subunit N (Q31L05; by sequence model); ndhM, NAD(P)H-quinone oxidoreductase subunit M (Q31LQ7; by sequence model); ndhD2, NAD(P)H-quinone oxidoreductase chain 4 2 (Q31LR3; by sequence model); ndhH, NAD(P)H-quinone oxidoreductase subunit H (Q31ME6; by sequence model); ndhD1, NAD(P)H-quinone oxidoreductase chain 4 1 (Q31NA0; by sequence model); ndhI, NAD(P)H-quinone oxidoreductase subunit I (Q31NJ5; by sequence model); ndhA, NAD(P)H-quinone oxidoreductase subunit 1 (Q31NJ6; by sequence model); ndhJ, NAD(P)H-quinone oxidoreductase subunit J (Q31P07; by sequence model); ndhK, NAD(P)H-quinone oxidoreductase subunit K (Q31P08; by sequence model); ndhL, NAD(P)H-quinone oxidoreductase subunit L (Q31R74; by sequence model); ndhO, NAD(P)H-quinone oxidoreductase subunit O (Q8GIT3; by sequence model); ndhC, NAD(P)H-quinone oxidoreductase subunit 3 (Q8KPP6; by sequence model)
- Synechococcus sp. (strain ATCC 27144 / PCC 6301 / SAUG 1402/1) (Anacystis nidulans): ndhH, NAD(P)H-quinone oxidoreductase subunit H (Q5MZI2; by sequence model); ndhD2, NAD(P)H-quinone oxidoreductase chain 4 2 (Q5N060; by sequence model); ndhM, NAD(P)H-quinone oxidoreductase subunit M (Q5N066; by sequence model); ndhN, NAD(P)H-quinone oxidoreductase subunit N (Q5N0W6; by sequence model); ndhO, NAD(P)H-quinone oxidoreductase subunit O (Q5N1L1; by sequence model); ndhL, NAD(P)H-quinone oxidoreductase subunit L (Q5N326; by sequence model); ndhC, NAD(P)H-quinone oxidoreductase subunit 3 (Q5N559; by sequence model); ndhK, NAD(P)H-quinone oxidoreductase subunit K (Q5N560; by sequence model); ndhJ, NAD(P)H-quinone oxidoreductase subunit J (Q5N561; by sequence model); ndhA, NAD(P)H-quinone oxidoreductase subunit 1 (Q5N5L8; by sequence model); ndhI, NAD(P)H-quinone oxidoreductase subunit I (Q5N5L9; by sequence model); ndhB, NAD(P)H-quinone oxidoreductase subunit 2 (Q5N5T8; by sequence model); ndhD1, NAD(P)H-quinone oxidoreductase chain 4 1 (Q5N5W1; by sequence model)
- Synechococcus sp. (strain CC9311): ndhH, NAD(P)H-quinone oxidoreductase subunit H (Q0I6T6; by sequence model); ndhA, NAD(P)H-quinone oxidoreductase subunit 1 (Q0I6V9; by sequence model); ndhI, NAD(P)H-quinone oxidoreductase subunit I (Q0I6W0; by sequence model); ndhD, NAD(P)H-quinone oxidoreductase chain 4 (Q0I6X0; by sequence model); ndhM, NAD(P)H-quinone oxidoreductase subunit M (Q0I6X5; by sequence model); ndhO, NAD(P)H-quinone oxidoreductase subunit O (Q0I708; by sequence model); ndhB, NAD(P)H-quinone oxidoreductase subunit 2 (Q0I8A7; by sequence model); ndhL, NAD(P)H-quinone oxidoreductase subunit L (Q0I8V6; by sequence model); ndhN, NAD(P)H-quinone oxidoreductase subunit N (Q0ID04; by sequence model); ndhJ, NAD(P)H-quinone oxidoreductase subunit J (Q0IDJ2; by sequence model); ndhK, NAD(P)H-quinone oxidoreductase subunit K (Q0IDJ3; by sequence model); ndhC, NAD(P)H-quinone oxidoreductase subunit 3 (Q0IDJ4; by sequence model)
- Synechococcus sp. (strain CC9605): ndhH, NAD(P)H-quinone oxidoreductase subunit H (Q3AGW8; by sequence model); ndhA, NAD(P)H-quinone oxidoreductase subunit 1 (Q3AGY8; by sequence model); ndhI, NAD(P)H-quinone oxidoreductase subunit I (Q3AGY9; by sequence model); ndhD, NAD(P)H-quinone oxidoreductase chain 4 (Q3AGZ9; by sequence model); ndhM, NAD(P)H-quinone oxidoreductase subunit M (Q3AH04; by sequence model); ndhO, NAD(P)H-quinone oxidoreductase subunit O (Q3AH38; by sequence model); ndhL, NAD(P)H-quinone oxidoreductase subunit L (Q3AKY6; by sequence model); ndhN, NAD(P)H-quinone oxidoreductase subunit N (Q3AMM9; by sequence model); ndhJ, NAD(P)H-quinone oxidoreductase subunit J (Q3AN51; by sequence model); ndhK, NAD(P)H-quinone oxidoreductase subunit K (Q3AN52; by sequence model); ndhC, NAD(P)H-quinone oxidoreductase subunit 3 (Q3AN53; by sequence model)
- Synechococcus sp. (strain CC9902): ndhN, NAD(P)H-quinone oxidoreductase subunit N (Q3AUW5; by sequence model); ndhH, NAD(P)H-quinone oxidoreductase subunit H (Q3AVZ9; by sequence model); ndhB, NAD(P)H-quinone oxidoreductase subunit 2 (Q3AWJ7; by sequence model); ndhL, NAD(P)H-quinone oxidoreductase subunit L (Q3AYG7; by sequence model); ndhO, NAD(P)H-quinone oxidoreductase subunit O (Q3B027; by sequence model); ndhM, NAD(P)H-quinone oxidoreductase subunit M (Q3B058; by sequence model); ndhD, NAD(P)H-quinone oxidoreductase chain 4 (Q3B063; by sequence model); ndhI, NAD(P)H-quinone oxidoreductase subunit I (Q3B074; by sequence model); ndhA, NAD(P)H-quinone oxidoreductase subunit 1 (Q3B075; by sequence model); ndhJ, NAD(P)H-quinone oxidoreductase subunit J (Q3B0C1; by sequence model); ndhK, NAD(P)H-quinone oxidoreductase subunit K (Q3B0C2; by sequence model); ndhC, NAD(P)H-quinone oxidoreductase subunit 3 (Q3B0C3; by sequence model)
- Synechococcus sp. (strain JA-2-3B'a(2-13)) (Cyanobacteria bacterium Yellowstone B-Prime): ndhO, NAD(P)H-quinone oxidoreductase subunit O (Q2JHE4; by sequence model); ndhA, NAD(P)H-quinone oxidoreductase subunit 1 (Q2JHK3; by sequence model); ndhI, NAD(P)H-quinone oxidoreductase subunit I (Q2JHK4; by sequence model); ndhN, NAD(P)H-quinone oxidoreductase subunit N (Q2JIJ7; by sequence model); ndhL, NAD(P)H-quinone oxidoreductase subunit L (Q2JJ68; by sequence model); ndhJ, NAD(P)H-quinone oxidoreductase subunit J (Q2JJA8; by sequence model); ndhK, NAD(P)H-quinone oxidoreductase subunit K (Q2JJA9; by sequence model); ndhC, NAD(P)H-quinone oxidoreductase subunit 3 (Q2JJB0; by sequence model); ndhD2, NAD(P)H-quinone oxidoreductase chain 4 2 (Q2JK43; by sequence model); ndhB, NAD(P)H-quinone oxidoreductase subunit 2 (Q2JLH4; by sequence model); ndhH, NAD(P)H-quinone oxidoreductase subunit H (Q2JN25; by sequence model); ndhM, NAD(P)H-quinone oxidoreductase subunit M (Q2JNM8; by sequence model); ndhD1, NAD(P)H-quinone oxidoreductase chain 4 1 (Q2JPJ1; by sequence model)
- Synechococcus sp. (strain JA-3-3Ab) (Cyanobacteria bacterium Yellowstone A-Prime): ndhL, NAD(P)H-quinone oxidoreductase subunit L (Q2JRP9; by sequence model); ndhM, NAD(P)H-quinone oxidoreductase subunit M (Q2JT01; by sequence model); ndhJ, NAD(P)H-quinone oxidoreductase subunit J (Q2JT68; by sequence model); ndhK, NAD(P)H-quinone oxidoreductase subunit K (Q2JT69; by sequence model); ndhC, NAD(P)H-quinone oxidoreductase subunit 3 (Q2JT70; by sequence model); ndhD2, NAD(P)H-quinone oxidoreductase chain 4 2 (Q2JTD6; by sequence model); ndhE, NAD(P)H-quinone oxidoreductase subunit 4L (Q2JU34; by sequence model); ndhO, NAD(P)H-quinone oxidoreductase subunit O (Q2JU56; by sequence model); ndhB, NAD(P)H-quinone oxidoreductase subunit 2 (Q2JUG6; by sequence model); ndhN, NAD(P)H-quinone oxidoreductase subunit N (Q2JVL1; by sequence model); ndhH, NAD(P)H-quinone oxidoreductase subunit H (Q2JWB1; by sequence model); ndhA, NAD(P)H-quinone oxidoreductase subunit 1 (Q2JWB3; by sequence model); ndhI, NAD(P)H-quinone oxidoreductase subunit I (Q2JWB4; by sequence model); ndhD1, NAD(P)H-quinone oxidoreductase chain 4 1 (Q2JWW3; by sequence model)
- Synechococcus sp. (strain RCC307): ndhC, NAD(P)H-quinone oxidoreductase subunit 3 (A5GQF7; by sequence model); ndhK, NAD(P)H-quinone oxidoreductase subunit K (A5GQF8; by sequence model); ndhJ, NAD(P)H-quinone oxidoreductase subunit J (A5GQF9; by sequence model); ndhD, NAD(P)H-quinone oxidoreductase chain 4 (A5GQH5; by sequence model); ndhM, NAD(P)H-quinone oxidoreductase subunit M (A5GQI1; by sequence model); ndhO, NAD(P)H-quinone oxidoreductase subunit O (A5GQL3; by sequence model); ndhL, NAD(P)H-quinone oxidoreductase subunit L (A5GUE6; by sequence model); ndhN, NAD(P)H-quinone oxidoreductase subunit N (A5GVV9; by sequence model); ndhH, NAD(P)H-quinone oxidoreductase subunit H (A5GWA1; by sequence model)
- Synechococcus sp. (strain WH7803): ndhC, NAD(P)H-quinone oxidoreductase subunit 3 (A5GIB3; by sequence model); ndhK, NAD(P)H-quinone oxidoreductase subunit K (A5GIB4; by sequence model); ndhJ, NAD(P)H-quinone oxidoreductase subunit J (A5GIB5; by sequence model); ndhN, NAD(P)H-quinone oxidoreductase subunit N (A5GIU6; by sequence model); ndhL, NAD(P)H-quinone oxidoreductase subunit L (A5GJP1; by sequence model); ndhB, NAD(P)H-quinone oxidoreductase subunit 2 (A5GMZ5; by sequence model); ndhO, NAD(P)H-quinone oxidoreductase subunit O (A5GNZ2; by sequence model); ndhM, NAD(P)H-quinone oxidoreductase subunit M (A5GP35; by sequence model); ndhD, NAD(P)H-quinone oxidoreductase chain 4 (A5GP41; by sequence model); ndhI, NAD(P)H-quinone oxidoreductase subunit I (A5GP51; by sequence model); ndhA, NAD(P)H-quinone oxidoreductase subunit 1 (A5GP52; by sequence model); ndhH, NAD(P)H-quinone oxidoreductase subunit H (A5GP75; by sequence model)
- Synechocystis sp. (strain ATCC 27184 / PCC 6803 / Kazusa): ndhK2, NAD(P)H-quinone oxidoreductase subunit K 2 (P17062; by sequence model); ndhC, NAD(P)H-quinone oxidoreductase subunit 3 (P19045); ndhK1, NAD(P)H-quinone oxidoreductase subunit K 1 (P19050; by sequence model); ndhJ, NAD(P)H-quinone oxidoreductase subunit J (P19125; by sequence model); ndhA, NAD(P)H-quinone oxidoreductase subunit 1 (P26522); ndhG, NAD(P)H-quinone oxidoreductase chain 6 (P26523); ndhE, NAD(P)H-quinone oxidoreductase subunit 4L (P26524; by sequence model); ndhI, NAD(P)H-quinone oxidoreductase subunit I (P26525; by sequence model); ndhL, NAD(P)H-quinone oxidoreductase subunit L (P27372); ndhH, NAD(P)H-quinone oxidoreductase subunit H (P27724); ndhD1, NAD(P)H-quinone oxidoreductase chain 4-1 (P32421); ndhB, NAD(P)H-quinone oxidoreductase subunit 2 (P72714; by sequence model); ndhD2, NAD(P)H-quinone oxidoreductase chain 4-2 (P72823); ndhN, NAD(P)H-quinone oxidoreductase subunit N (P74069); ndhM, NAD(P)H-quinone oxidoreductase subunit M (P74338); ndhO, NAD(P)H-quinone oxidoreductase subunit O (P74771); ndhF, NAD(P)H-quinone oxidoreductase chain 5 (Q55429)
- Synedrella nodiflora (Cinderella weed): ndhI, NAD(P)H-quinone oxidoreductase subunit I, chloroplastic (Q8HVK6; by sequence model)
- Tagetes erecta (African marigold): ndhI, NAD(P)H-quinone oxidoreductase subunit I, chloroplastic (Q8HVK5; by sequence model)
- Tecoma stans (Yellow bells) (Stenolobium stans): ndhF, NAD(P)H-quinone oxidoreductase subunit 5, chloroplastic (Q9TLC2)
- Tetrachyron orizabensis (Sunflower) (Calea orizabensis): ndhI, NAD(P)H-quinone oxidoreductase subunit I, chloroplastic (Q8HVK4; by sequence model)
- Tetragonotheca repanda (Showy nerveray) (Halea repanda): ndhI, NAD(P)H-quinone oxidoreductase subunit I, chloroplastic (Q8HVK3; by sequence model)
- Thermosynechococcus vestitus (strain NIES-2133 / IAM M-273 / BP-1): ndhD2, NAD(P)H-quinone oxidoreductase chain 4 2 (Q8DHX4; by sequence model); ndhJ, NAD(P)H-quinone oxidoreductase subunit J (Q8DJ01; by sequence model); ndhC, NAD(P)H-quinone oxidoreductase subunit 3 (Q8DJ02); ndhH, NAD(P)H-quinone oxidoreductase subunit H (Q8DJD9; by sequence model); ndhN, NAD(P)H-quinone oxidoreductase subunit N (Q8DJU2); ndhD1, NAD(P)H-quinone oxidoreductase chain 4 1 (Q8DKY0; by sequence model); ndhL, NAD(P)H-quinone oxidoreductase subunit L (Q8DKZ3); ndhK, NAD(P)H-quinone oxidoreductase subunit K (Q8DKZ4; by sequence model); ndhI, NAD(P)H-quinone oxidoreductase subunit I (Q8DL31; by sequence model); ndhA, NAD(P)H-quinone oxidoreductase subunit 1 (Q8DL32; by sequence model); ndhM, NAD(P)H-quinone oxidoreductase subunit M (Q8DLN5); ndhB, NAD(P)H-quinone oxidoreductase subunit 2 (Q8DMR6; by sequence model); ndhO, NAD(P)H-quinone oxidoreductase subunit O (Q8DMU4)
- Thymophylla tenuiloba (Dahlberg daisy) (Dyssodia tenuiloba): ndhI, NAD(P)H-quinone oxidoreductase subunit I, chloroplastic (Q8HVT4; by sequence model)
- Tilesia baccata (Coreopsis baccata): ndhI, NAD(P)H-quinone oxidoreductase subunit I, chloroplastic (Q8HVJ3; by sequence model)
- Trachelium caeruleum (Blue throatwort): ndhE, NAD(P)H-quinone oxidoreductase subunit 4L, chloroplastic (A9QC58; by sequence model); ndhC, NAD(P)H-quinone oxidoreductase subunit 3, chloroplastic (A9QC74; by sequence model); ndhG, NAD(P)H-quinone oxidoreductase subunit 6, chloroplastic (A9QC80); ndhK, NAD(P)H-quinone oxidoreductase subunit K, chloroplastic (A9QC82; by sequence model); ndhJ, NAD(P)H-quinone oxidoreductase subunit J, chloroplastic (A9QC92; by sequence model); ndhB, NAD(P)H-quinone oxidoreductase subunit 2, chloroplastic (B1NTR4; by sequence model)
- Trichodesmium erythraeum (strain IMS101): ndhH, NAD(P)H-quinone oxidoreductase subunit H (Q10VG2; by sequence model); ndhL, NAD(P)H-quinone oxidoreductase subunit L (Q10W93; by sequence model); ndhC, NAD(P)H-quinone oxidoreductase subunit 3 (Q10YT3; by sequence model); ndhK, NAD(P)H-quinone oxidoreductase subunit K (Q10YT4; by sequence model); ndhJ, NAD(P)H-quinone oxidoreductase subunit J (Q10YT5; by sequence model); ndhD2, NAD(P)H-quinone oxidoreductase chain 4 2 (Q10ZG8; by sequence model); ndhN, NAD(P)H-quinone oxidoreductase subunit N (Q110A6; by sequence model); ndhM, NAD(P)H-quinone oxidoreductase subunit M (Q110L9; by sequence model); ndhB, NAD(P)H-quinone oxidoreductase subunit 2 (Q111U1; by sequence model); ndhA, NAD(P)H-quinone oxidoreductase subunit 1 (Q115G5; by sequence model); ndhI, NAD(P)H-quinone oxidoreductase subunit I (Q115G6; by sequence model); ndhO, NAD(P)H-quinone oxidoreductase subunit O (Q117D1; by sequence model); ndhD1, NAD(P)H-quinone oxidoreductase chain 4 1 (Q118H6; by sequence model)
- Trichormus variabilis (strain ATCC 29413 / PCC 7937) (Anabaena variabilis): ndhC, NAD(P)H-quinone oxidoreductase subunit 3 (P0A3S6; by sequence model); ndhH, NAD(P)H-quinone oxidoreductase subunit H (Q3M880; by sequence model); ndhD3, NAD(P)H-quinone oxidoreductase chain 4 3 (Q3M9C7; by sequence model); ndhI, NAD(P)H-quinone oxidoreductase subunit I (Q3M9K8; by sequence model); ndhA, NAD(P)H-quinone oxidoreductase subunit 1 (Q3M9K9; by sequence model); ndhD2, NAD(P)H-quinone oxidoreductase chain 4 2 (Q3MAR0; by sequence model); ndhB, NAD(P)H-quinone oxidoreductase subunit 2 (Q3MB63; by sequence model); ndhL, NAD(P)H-quinone oxidoreductase subunit L (Q3MBD4; by sequence model); ndhD1, NAD(P)H-quinone oxidoreductase chain 4 1 (Q3MCB9; by sequence model); ndhO, NAD(P)H-quinone oxidoreductase subunit O (Q3MDP0; by sequence model); ndhN, NAD(P)H-quinone oxidoreductase subunit N (Q3MFC2; by sequence model); ndhM, NAD(P)H-quinone oxidoreductase subunit M (Q3MGF7; by sequence model); ndhJ, NAD(P)H-quinone oxidoreductase subunit J (Q9XBL6; by sequence model); ndhK, NAD(P)H-quinone oxidoreductase subunit K (Q9XBL7; by sequence model)
- Tridax balbisioides (Coatbuttons): ndhI, NAD(P)H-quinone oxidoreductase subunit I, chloroplastic (Q8HVK0; by sequence model)
- Trifolium subterraneum (Subterranean clover): ndhH, NAD(P)H-quinone oxidoreductase subunit H, chloroplastic (B8R4B1; by sequence model)
- Trigonospermum melampodioides: ndhI, NAD(P)H-quinone oxidoreductase subunit I, chloroplastic (Q8HVJ9; by sequence model)
- Trilisa paniculata (Hairy chaffhead) (Carphephorus paniculatus): ndhI, NAD(P)H-quinone oxidoreductase subunit I, chloroplastic (Q8HVQ2; by sequence model)
- Triticum aestivum (Wheat): ndhI, NAD(P)H-quinone oxidoreductase subunit I, chloroplastic (P05312; by sequence model); ndhB1, NAD(P)H-quinone oxidoreductase subunit 2 A, chloroplastic (P0CD54; by sequence model); ndhB2, NAD(P)H-quinone oxidoreductase subunit 2 B, chloroplastic (P0CD55; by sequence model); ndhC, NAD(P)H-quinone oxidoreductase subunit 3, chloroplastic (P26303; by sequence model); ndhK, NAD(P)H-quinone oxidoreductase subunit K, chloroplastic (P26304; by sequence model); ndhD, NAD(P)H-quinone oxidoreductase chain 4, chloroplastic (P58420); ndhE, NAD(P)H-quinone oxidoreductase subunit 4L, chloroplastic (P69379; by sequence model); ndhH, NAD(P)H-quinone oxidoreductase subunit H, chloroplastic (Q95H42; by sequence model); ndhA, NAD(P)H-quinone oxidoreductase subunit 1, chloroplastic (Q95H43; by sequence model); ndhG, NAD(P)H-quinone oxidoreductase subunit 6, chloroplastic (Q95H44); ndhF, NAD(P)H-quinone oxidoreductase subunit 5, chloroplastic (Q95H46); ndhJ, NAD(P)H-quinone oxidoreductase subunit J, chloroplastic (Q95H60; by sequence model)
- Varilla mexicana (Mexican varilla): ndhI, NAD(P)H-quinone oxidoreductase subunit I, chloroplastic (Q8HVJ8; by sequence model)
- Venegasia carpesioides (Canyon sunflower): ndhI, NAD(P)H-quinone oxidoreductase subunit I, chloroplastic (Q8HVJ7; by sequence model)
- Verbesina jacksonii: ndhI, NAD(P)H-quinone oxidoreductase subunit I, chloroplastic (Q8HVJ6; by sequence model)
- Vicia faba (Broad bean) (Faba vulgaris): ndhF, NAD(P)H-quinone oxidoreductase subunit 5, chloroplastic (P15958)
- Villanova achilleoides (Unxia achillioides): ndhI, NAD(P)H-quinone oxidoreductase subunit I, chloroplastic (Q8HVJ4; by sequence model)
- Vitis vinifera (Grape): ndhM, NAD(P)H-quinone oxidoreductase subunit M, chloroplastic (A7NVJ4; curator inference); ndhB1, NAD(P)H-quinone oxidoreductase subunit 2 A, chloroplastic (P0CD56; by sequence model); ndhB2, NAD(P)H-quinone oxidoreductase subunit 2 B, chloroplastic (P0CD57; by sequence model); ndhH, NAD(P)H-quinone oxidoreductase subunit H, chloroplastic (Q0ZIW2; by sequence model); ndhA, NAD(P)H-quinone oxidoreductase subunit 1, chloroplastic (Q0ZIW3; by sequence model); ndhI, NAD(P)H-quinone oxidoreductase subunit I, chloroplastic (Q0ZIW4; by sequence model); ndhG, NAD(P)H-quinone oxidoreductase subunit 6, chloroplastic (Q0ZIW5); ndhE, NAD(P)H-quinone oxidoreductase subunit 4L, chloroplastic (Q0ZIW6; by sequence model); ndhD, NAD(P)H-quinone oxidoreductase chain 4, chloroplastic (Q0ZIW8; by sequence model); ndhF, NAD(P)H-quinone oxidoreductase subunit 5, chloroplastic (Q0ZIX1); ndhC, NAD(P)H-quinone oxidoreductase subunit 3, chloroplastic (Q0ZJ15; by sequence model); ndhK, NAD(P)H-quinone oxidoreductase subunit K, chloroplastic (Q0ZJ16; by sequence model); ndhJ, NAD(P)H-quinone oxidoreductase subunit J, chloroplastic (Q0ZJ17; by sequence model)
- Wedelia tegetis: ndhI, NAD(P)H-quinone oxidoreductase subunit I, chloroplastic (Q8HVJ0; by sequence model)
- Yucca glauca (Soapweed yucca) (Yucca angustifolia): ndhB, NAD(P)H-quinone oxidoreductase subunit 2, chloroplastic (Q67IA3; by sequence model)
- Zaluzania megacephala: ndhI, NAD(P)H-quinone oxidoreductase subunit I, chloroplastic (Q8HVJ1; by sequence model)
- Zea mays (Maize): ndhK, NAD(P)H-quinone oxidoreductase subunit K, chloroplastic (P06670; by sequence model); ndhB1, NAD(P)H-quinone oxidoreductase subunit 2 A, chloroplastic (P0CD58; by sequence model); ndhB2, NAD(P)H-quinone oxidoreductase subunit 2 B, chloroplastic (P0CD59; by sequence model); ndhE, NAD(P)H-quinone oxidoreductase subunit 4L, chloroplastic (P11646; by sequence model); ndhD, NAD(P)H-quinone oxidoreductase chain 4, chloroplastic (P11647); ndhC, NAD(P)H-quinone oxidoreductase subunit 3, chloroplastic (P19044; by sequence model); ndhJ, NAD(P)H-quinone oxidoreductase subunit J, chloroplastic (P19124; by sequence model); ndhA, NAD(P)H-quinone oxidoreductase subunit 1, chloroplastic (P25706); ndhH, NAD(P)H-quinone oxidoreductase subunit H, chloroplastic (P25709; by sequence model); ndhF, NAD(P)H-quinone oxidoreductase subunit 5, chloroplastic (P46620); ndhG, NAD(P)H-quinone oxidoreductase subunit 6, chloroplastic (P46621); ndhI, NAD(P)H-quinone oxidoreductase subunit I, chloroplastic (P46722; by sequence model)
- Zexmenia serrata: ndhI, NAD(P)H-quinone oxidoreductase subunit I, chloroplastic (Q7I7Y4; by sequence model)
- Zinnia juniperifolia: ndhI, NAD(P)H-quinone oxidoreductase subunit I, chloroplastic (Q8HVI9; by sequence model)
- Zygnema circumcarinatum (Green alga): ndhF, NAD(P)H-quinone oxidoreductase subunit 5, chloroplastic (Q32RH9); ndhC, NAD(P)H-quinone oxidoreductase subunit 3, chloroplastic (Q32RI2; by sequence model); ndhK, NAD(P)H-quinone oxidoreductase subunit K, chloroplastic (Q32RI3; by sequence model); ndhJ, NAD(P)H-quinone oxidoreductase subunit J, chloroplastic (Q32RI4; by sequence model); ndhG, NAD(P)H-quinone oxidoreductase subunit 6, chloroplastic (Q32RK0); ndhI, NAD(P)H-quinone oxidoreductase subunit I, chloroplastic (Q32RK1; by sequence model); ndhA, NAD(P)H-quinone oxidoreductase subunit 1, chloroplastic (Q32RK2; by sequence model); ndhH, NAD(P)H-quinone oxidoreductase subunit H, chloroplastic (Q32RK3; by sequence model); ndhD, NAD(P)H-quinone oxidoreductase chain 4, chloroplastic (Q32RL9; by sequence model); ndhE, NAD(P)H-quinone oxidoreductase subunit 4L, chloroplastic (Q32RM1; by sequence model); ndhB, NAD(P)H-quinone oxidoreductase subunit 2, chloroplastic (Q32RP6; by sequence model)

Literature: PMID:19056727
